 4-hydroxy-L-threonine phosphate dehydrogenase, NAD-dependent (4-hydroxythreonine-4-phosphate dehydrogenase, pdxA, UniProt P19624)

Organism: Escherichia coli K-12
EC: 1.1.1.262
Copies in the complex: 2

Reactions catalysed
O-Phospho-4-hydroxy-L-threonine + NAD => NADH + Hydrogen Ion + 2-Amino-3-oxo-4-phosphonooxybutyrate

Reactions it takes part in
pyridoxine and pyridoxal phosphate biosynthesis =>  4-hydroxy-L-threonine phosphate dehydrogenase, NAD-dependent

Function
Involved in 4-hydroxythreonine-4-phosphate dehydrogenase activity. Catalyzes the NAD(P)-dependent oxidation of 4- (phosphohydroxy)-L-threonine (HTP) into 2-amino-3-oxo-4- (phosphohydroxy)butyric acid which spontaneously decarboxylates to form 3-amino-2-oxopropyl phosphate (AHAP).